Mass Spectrometry Based Identification of Geometric Isomers during Metabolic Stability Study of a New Cytotoxic Sulfonamide Derivatives Supported by Quantitative Structure-Retention Relationships
Mass Spectrometry Based Identification of Geometric Isomers during Metabolic Stability Study of a New Cytotoxic Sulfonamide Derivatives Supported by Quantitative Structure-Retention Relationships. Mariusz Belka, et al. PLoS One. 2014;9(6):e98096. PMC4043666, F7

. Proposed MS/MS fragmentation pathway of compound 14.

Possible Homo sapiens genes, matched automatically to the figure's text: F5, F2, F3
